Reaction class: C1b-C2b:*-*:C2b+C5a-C2b+C2c; C5a-C2c:O5a+*-*+N1a:C1b+C6a-C2b+C6a
KEGG reaction class RC01015 (atom-type changes at the reaction centre, the different atoms and the matched atoms)

Substrate-product pairs:
- 2-Aminomuconate / gamma-Oxalocrotonate

Reactions:
- 2-Aminomuconate + H2O <=> gamma-Oxalocrotonate + Ammonia (R03887)

Pathways:
- Tryptophan metabolism (rn00380)
- Metabolic pathways (rn01100)

Orthologs:
- 2-aminomuconate deaminase [EC:3.5.99.5] (K15067)
